A compound

[Properties]
* Formula: C12H12
* Exact mass: 156.0939
* Mol weight: 156.2237

This compound is 1,2-Dimethylnaphthalene.
KEGG compound C14329

[Cross-references]
* CAS: 573-98-8
* PubChem: 17395329
* ChEBI: 34052
* NIKKAJI: J45.110J
